L-methionine biosynthesis via salvage pathway in Baumannia cicadellinicola subsp. Homalodisca coagulata

Class: Amino-acid biosynthesis

Sub-pathway: S-methyl-5-thio-alpha-D-ribose 1-phosphate from S-methyl-5'-thioadenosine (hydrolase route)
Step 1 of 2: 5'-methylthioadenosine/S-adenosylhomocysteine nucleosidase, gene mtnN (BCI_0224), UniProt Q1LTN6, EC 3.2.2.9
  S-adenosyl-L-homocysteine + H2O = S-(5-deoxy-D-ribos-5-yl)-L-homocysteine + adenine [RHEA:17805]
  S-methyl-5'-thioadenosine + H2O = 5-(methylsulfanyl)-D-ribose + adenine [RHEA:13617]
  5'-deoxyadenosine + H2O => 5-deoxy-D-ribose + adenine [RHEA:29859]
  Function: Catalyzes the irreversible cleavage of the glycosidic bond in both 5'-methylthioadenosine (MTA) and S-adenosylhomocysteine (SAH/AdoHcy) to adenine and the corresponding thioribose, 5'-methylthioribose and S-ribosylhomocysteine, respectively. Also cleaves 5'-deoxyadenosine, a toxic by-product of radical S-adenosylmethionine (SAM) enzymes, into 5-deoxyribose and adenine.
  Evidence for the pathway: by sequence model
